A drug

[Properties]
- Formula: C26H38O5
- Exact mass: 430.2719
- Mol weight: 430.58

[Efficacy]
- Anti-inflammatory (topical), Glucocorticoid receptor agonist

[Targets]
- NR3C1 (GR)

[Pathways of the targets]
- Neuroactive ligand-receptor interaction (hsa04080)

[Class]
- Anti-inflammatory
- DG01955  Corticosteroid
- DG02068  Glucocorticoid

This drug is Resocortol butyrate (USAN).
KEGG drug D05719

[Classification]
- Drug groups > Anti-inflammatory > DG01955  Corticosteroid > DG02068  Glucocorticoid > DG01545  Resocortol
- Target-based classification of drugs > Nuclear receptors > Estrogen like receptors > 3-Ketosteroid receptor > NR3C1 (GR)

[Comment]
- Chemical structure group: DG01545

[Cross-references]
- CAS: 76738-96-0
- PubChem: 47207380
- ChEBI: 177627
- LigandBox: D05719
- J-GLOBAL: J309.318B
